# ITGA5-ITGB1-ADAM15 complex

Organism: Homo sapiens
Source: CORUM
Purification: affinity chromatography technology
Reference: PMID 9914169

Subunits (3):
- ADAM15 (ADAM metallopeptidase domain 15): Disintegrin and metalloproteinase domain-containing protein 15
- ITGA5 (integrin subunit alpha 5): Integrin alpha-5
- ITGB1 (integrin subunit beta 1): Integrin beta-1

Synonyms: integrin complex
Functions: protein binding; cell adhesion
